Relations of Homo sapiens TMEM41B in Comparative Toxicogenomics Database, through Pathway Commons
Pathway Commons computed the links between genes from records about chemicals. Many just mean that two genes share a chemical or a treatment in the cited papers.

TMEM41B has its expression controlled by INS [PMID 28628672].
TMEM41B is affected by 3-isobutyl-1-methyl-7H-xanthine [PMID 28628672]; 4,4'-sulfonyldiphenol [PMID 28628672]; Nicotine [PMID 16949557]; Silver [PMID 26014281]; aristolochic acid A [PMID 33212167]; benzo[a]pyrene [PMID 27901495]; benzo[a]pyrene diol epoxide I [PMID 19150397]; bisphenol A [PMID 21786754, 30903817, 31601247]; bortezomib [PMID 20977926]; caffeine [PMID 35688186]; carbamazepine [PMID 25979313]; cyclosporin A [PMID 20106945, 25562108, 27989131]; dexamethasone [PMID 28628672]; fulvestrant [PMID 31601247]; indometacin [PMID 28628672]; irinotecan [PMID 15956246]; isotretinoin [PMID 20436886]; ivermectin [PMID 32959892]; leflunomide [PMID 28988120]; quercetin [PMID 21632981, 35688186]; sodium arsenite [PMID 34032870]; sunitinib [PMID 31533062]; tunicamycin [PMID 22378314]; valproic acid [PMID 15901671, 17963808, 25979313, 29154799].